Glycan: (Glc)1 (LAra)2 (LRha)1 (Xyl)1
KEGG glycan G10168

Properties
Mass: 722.6
Composition: (Glc)1 (LAra)2 (LRha)1 (Xyl)1

Cross-references
CCSD
GlyTouCan: G00343PA
JCGGDB: JCGG-STR015222
